# 7,8-dihydrobiopterin:NADP+ oxidoreductase
KEGG reaction R12644

Equation:
7,8-Dihydrobiopterin + NADP+ <=> Biopterin + NADPH + H+

Compounds:
* NADPH (C00005, C21H30N7O17P3)
* NADP+ (C00006, C21H29N7O17P3)
* H+ (C00080, H)
* 7,8-Dihydrobiopterin (C02953, C9H13N5O3)
* Biopterin (C06313, C9H11N5O3)

Substrate-product pairs:
* 7,8-Dihydrobiopterin / Biopterin (RC00158)

Pathways:
* Folate biosynthesis (map00790)
* Metabolic pathways (map01100)
* Biosynthesis of cofactors (map01240)

Enzymes:
* pteridine reductase (EC 1.5.1.33)

Orthologs:
* pteridine reductase (PTR1, K03793)
